A KEGG ortholog group

This ortholog is uncharacterized protein.
KEGG ortholog K09724
